3,5-Dihydroxyphenylacetyl-CoA (cpd09095) in ModelSEED biochemistry

formula C29H38N7O19P3S, charge -4, mass 914.0; SMILES CC(C)(COP(=O)([O-])OP(=O)([O-])OC[C@H]1O[C@@H](n2cnc3c(N)ncnc32)[C@H](O)[C@@H]1OP(=O)([O-])[O-])[C@@H](O)C(=O)NCCC(=O)NCCSC(=O)Cc1cc(O)cc(O)c1; InChIKey MAFTTXQJASXWBB-CECATXLMSA-J

Synonyms: (3,5-dihydroxyphenyl)acetyl-CoA; 3,5-dihydroxyphenylacetyl-coenzyme A(4-)

KEGG C12324; MetaCyc CPD-17515; ChEBI 84554

Formed in:
- 4 H+ + 4 Malonyl-CoA => H2O + 3 CoA + 4 CO2 + 3,5-Dihydroxyphenylacetyl-CoA (rxn39736, EC 2.3.1.246)
Consumed in:
- O2 + 3,5-Dihydroxyphenylacetyl-CoA => CoA + H+ + 3,5-Dihydroxyphenylglyoxylate (rxn04473, EC 1.13.11.80)
- H2O + 3,5-Dihydroxyphenylacetyl-CoA => 3 Malonyl-CoA (rxn04474)
- H2O + 3,5-Dihydroxyphenylacetyl-CoA => CoA + H+ + (3,5-dihydroxyphenyl)acetate (rxn56917)